MGAT4A (Homo sapiens): relations recorded in Recon X
Pathway Commons derived these pairs by rule from the database's reactions. Any PMIDs belong to those reactions, and may not test the pair.

MGAT4A catalyses a step that follows the step catalysed by MGAT2 [PMID 10024668, 10372966, 12621063]; SLC35D2 [PMID 10024668, 10372966, 10393322, 10570912, 15082721, 15607426 and 3 more].
MGAT4A catalyses a step that precedes the step catalysed by ENTPD4 [PMID 9556635, 10024668, 10372966, 10393803, 10858452]; MGAT5 [PMID 10024668, 10372966].
MGAT4A controls consumption of UDP-N-acetyl-alpha-D-glucosamine(2-) [PMID 10024668, 10372966, 10570912, 16434023, 17006639, 17488527].
MGAT4A controls production of UDP(3-) [PMID 10024668, 10372966].